POLR1H (zinc ribbon domain containing 1)
Signalling relations curated in SPIKE. Organism: Homo sapiens.

Interacts with: SLC33A1 (IP) [PMID 16713569]; CIC (IP) [PMID 16713569]; NAPA (IP) [PMID 16713569]; POLR1B (IP) [PMID 16713569]; NONO (IP) [PMID 16713569]; ATXN2 (IP) [PMID 16713569]; SACS (IP) [PMID 16713569]; GFI1B (IP) [PMID 16713569]; NFKBIB (Y2H) [PMID 17145710]